UMP biosynthesis via de novo pathway in Symbiobacterium thermophilum (strain DSM 24528 / JCM 14929 / IAM 14863 / T)

Class: Pyrimidine metabolism

Sub-pathway: (S)-dihydroorotate from bicarbonate
Step 1 of 3: Carbamoyl phosphate synthase small chain, gene carA (STH1203), UniProt Q67Q55, EC 6.3.5.5
  hydrogencarbonate + L-glutamine + 2 ATP + H2O = carbamoyl phosphate + L-glutamate + 2 ADP + phosphate + 2 H(+) [RHEA:18633]
  L-glutamine + H2O = L-glutamate + NH4(+) [RHEA:15889]
  Function: Small subunit of the glutamine-dependent carbamoyl phosphate synthetase (CPSase). CPSase catalyzes the formation of carbamoyl phosphate from the ammonia moiety of glutamine, carbonate, and phosphate donated by ATP, constituting the first step of 2 biosynthetic pathways, one leading to arginine and/or urea and the other to pyrimidine nucleotides. The small subunit (glutamine amidotransferase) binds and cleaves glutamine to supply the large subunit with the substrate ammonia.
  Evidence for the pathway: by sequence model
Step 1 of 3: Carbamoyl phosphate synthase large chain, gene carB (STH1204), UniProt Q67Q54, EC 6.3.4.16, 6.3.5.5
  hydrogencarbonate + L-glutamine + 2 ATP + H2O = carbamoyl phosphate + L-glutamate + 2 ADP + phosphate + 2 H(+) [RHEA:18633]
  hydrogencarbonate + NH4(+) + 2 ATP = carbamoyl phosphate + 2 ADP + phosphate + 2 H(+) [RHEA:18029]
  Cofactors: Mg(2+), Mn(2+)
  Evidence for the pathway: by sequence model
Step 2 of 3: Aspartate carbamoyltransferase catalytic subunit, gene pyrB (STH1257), UniProt Q67Q01, EC 2.1.3.2
  carbamoyl phosphate + L-aspartate = N-carbamoyl-L-aspartate + phosphate + H(+) [RHEA:20013]
  Function: Catalyzes the condensation of carbamoyl phosphate and aspartate to form carbamoyl aspartate and inorganic phosphate, the committed step in the de novo pyrimidine nucleotide biosynthesis pathway.
  Evidence for the pathway: by sequence model
